Conjunctival MicroRNA Expression in Inflammatory Trachomatous Scarring
Conjunctival MicroRNA Expression in Inflammatory Trachomatous Scarring. Tamsyn Derrick, et al. PLoS Negl Trop Dis. 2013 Mar;7(3):e2117. PMC3597489, F4

Genes highlighted in yellow are predicted targets of miR differentially regulated in N v TSI (35 miR) (FC>3 p<0.05). Genes highlighted in green are not predicted targets.

Possible Homo sapiens genes, matched automatically to the figure's text: RBL2, SMAR, FST, NODAL, ACVR2B
